EC 2.3.1.255: N-terminal amino-acid Nalpha-acetyltransferase NatA (BRENDA) (part 4 of 4)
Reaction: acetyl-CoA + an N-terminal-glycyl-[protein] = an N-terminal-Nalpha-acetyl-glycyl-[protein] + CoA

Protein in Thermoplasma acidophilum: Ta1140 (Q9HJ33), Ta0058 (Q9HM13) [Han 2006]
Crystal structure in Thermoplasma acidophilum: hanging drop vapor diffusion method, using 0.1 M sodium acetate pH 4.6, 8% (w/v) polyethylene glycol 4000 and 35% (v/v) glycerol [Han 2006]; hanging drop vapor diffusion method, using 0.1 M trisodium citrate pH 5.6, 20% (v/v) 2-propanol, 20% (w/v) polyethylene glycol 4000 and 0.2 M sodium chloride [Han 2006]
Cloning in Thermoplasma acidophilum: expressed in Escherichia coli BL21(DE3)pLysS cells [Han 2006]; expressed in Escherichia coli Rosetta II(DE3)pLysS cells [Han 2006]
Purification in Thermoplasma acidophilum: Ni-NTA resin column chromatography and Superdex 200 gel filtration [Han 2006]
Names used in Thermoplasma acidophilum: Ta0058 [Han 2006]; Ta1140 [Han 2006]

Protein in Mycobacterium tuberculosis ATCC 25618 / Mycobacterium tuberculosis H37Rv: rimI (I6YG32) [Hou 2019, Pathak 2016]
Substrates and products in Mycobacterium tuberculosis ATCC 25618 / Mycobacterium tuberculosis H37Rv: acetyl-CoA + N-terminal L-alanyl-[Arg-Tyr-Phe-Arg-Arg] -> CoA + H+ + N-terminal Nalpha-acetyl-L-alanyl-[Arg-Tyr-Phe-Arg-Arg] [Hou 2019]; the bifunctional enzyme RimI exhibits activity of EC 2.3.1.255 (NatA) and EC 2.3.1.258 (NatE). RimIMtb acetylates DP9 (NatE substrate) 18fold better than DPC (NatA substrate) [Hou 2019]; acetyl-CoA + N-terminal L-alanyl-[KVNIK] => CoA + H+ + N-terminal Nalpha-acetyl-L-alanyl-[KVNIK] (DP7 peptide (AKVNIK) is a substrate of NatA and is derived from the protein endoded by groES/Rv3418c (Mtb), a neighboring non-ribosomal protein) [Pathak 2016]; acetyl-CoA + N-terminal L-alanyl-[RYFRR] => CoA + H+ + N-terminal Nalpha-acetyl-L-alanyl-[RYFRR] (DPC peptide (ARYFRR) is a substrate of NatA and is derived from the sequence of S18 RNA protein rpsRS18 of Salmonella typhimurium) [Pathak 2016]; acetyl-CoA + N-terminal L-seryl-[KLIEY] => CoA + H+ + N-terminal Nalpha-acetyl-L-seryl-[KLIEY] (DP6 peptide (SKLIEY) is a substrate of NatA and is derived from the protein endoded by tsaE/Rv3422c (Mtb), a neighboring non-ribosomal protein) [Pathak 2016]; acetyl-CoA + N-terminal L-seryl-[RVQIS] => CoA + H+ + N-terminal Nalpha-acetyl-L-seryl-[RVQIS] (DP4 peptide (SRVQIS) is a substrate of NatA and is derived from the protein endoded by tsaB/Rv3421c (Mtb), a neighboring non-ribosomal protein) [Pathak 2016]; analysis of substrate preference of RimIMtb: substrate peptide DPC (NatA substrate) is custom synthesized with single residue modifications at its N-terminus to represent substrate specificities of NatE (DP9), NatB (DP10), NatC (DP11), and substrate Leu (DP8) and tested, all the peptides are modified by RimIMtb, substrates and sequences, detailed overview. RimIMtb acetylates N-terminus of ribosomal proteins and of neighboring non-ribosomal proteins. The NatB substrate peptide MERYFRR is a poor substrate for RimI. RimIMtb does acetylate peptides representing N-terminus of GroES, GroEL1, and TsaD proteins, in vitro. Significant specific activity of RimIMtb is observed against peptide representing N-terminus of GroES [Pathak 2016]

Protein in Caenorhabditis elegans: daf-31 (O61219) [Lee 2018]
Function in Caenorhabditis elegans: malfunction (overexpression of gene daf-31 causes an increased lifespan in daf-2 mutant enhancing reproduction, while daf-31 knockdown by siRNA causes a decreased lifespan) [Lee 2018]; physiological function (enzyme Daf-31 regulates the transcriptional activity of DAF-16, the FOXO transcription factor. Mutant daf-31(m655) leads to developmental larval arrest, fat accumulation, formation of dauer-like larvae under starvation conditions, and decreased lifespan, and the mutant lacks SDS-resistance and cannot resume development and reproduction after food re-providing) [Lee 2018]
Variants in Caenorhabditis elegans: enzyme knockdown by siRNA. Generation of mutant daf-31(m655) by removal of 151 bp of promoter upstream of the ATG start codon and 242 bp of daf-31 coding region dowstream of the ATG start codon. Generation of and overexpression mutant daf-31 OE for which the full-length dar-31 genomic DNA is cloned into pGEM-T vector. Generation of mutant vncBDk by with impaired N-terminal activity [Lee 2018]
Names used in Caenorhabditis elegans: daf-31 [Lee 2018]; N-alpha-acetyltransferase [Lee 2018]; vnc [Lee 2018]

Protein in Trypanosoma brucei MiTat 427: ARD1 (Q9NFL8) (catalytic subunit ARD1) [Ingram 2000]
Natural substrates and products in Trypanosoma brucei MiTat 427: acetyl-CoA + an N-terminal-glycyl-[protein] -> an N-terminal-Nalpha-acetyl-glycyl-[protein] + CoA [Ingram 2000]; acetyl-CoA + an N-terminal-L-alanyl-[protein] -> an N-terminal-Nalpha-acetyl-L-alanyl-[protein] + CoA [Ingram 2000]; acetyl-CoA + an N-terminal-L-cysteinyl-[protein] -> an N-terminal-Nalpha-acetyl-L-cysteinyl-[protein] + CoA [Ingram 2000]; acetyl-CoA + an N-terminal-L-seryl-[protein] -> an N-terminal-Nalpha-acetyl-L-seryl-[protein] + CoA [Ingram 2000]; acetyl-CoA + an N-terminal-L-threonyl-[protein] -> an N-terminal-Nalpha-acetyl-L-threonyl-[protein] + CoA [Ingram 2000]

Protein in Saccharomyces cerevisiae ATCC 204508: ARD1 (P07347), NAT1 (P12945) (subunits Naa10 and Naa15 of enzmye complex NatA) [Lee 2018]; ARD1 (P07347), NAT1 (P12945) (NatA subunits ARD1 and Nat1) [Lyon 2019]
Substrates and products in Saccharomyces cerevisiae ATCC 204508: typical NatA (Naa10) substrates all start with small amino acids (alanine, serine, threonine, or valine) after excision of methionine. N-terminal acetylation (NTA) is an irreversible protein modification [Lyon 2019]

Protein in Mus musculus C57Bl6/J: Naa11 (Q3UX61), Naa10 (Q9QY36) [Lee 2018]
Substrates and products in Mus musculus C57Bl6/J: acetylation of alpha-tubulin [Lee 2018]

Protein in Schizosaccharomyces pombe 972 / Schizosaccharomyces pombe ATCC 24843: ard1 (Q9UTI3), nat1 (O74985) (NatA subunits ARD1 and Nat1) [Lyon 2019]
Substrates and products in Schizosaccharomyces pombe 972 / Schizosaccharomyces pombe ATCC 24843: N-terminal acetylation (NTA) is an irreversible protein modification [Lyon 2019]

Protein in Saccharomyces cerevisiae MH272-3f a/alpha: studied in [Gautschi 2003]

Protein in Caenorhabditis elegans DAF-31: daf-31 (O61219) [Lee 2018]

Protein in Trypanosoma cruzi CL Brener: Tc00.1047053506227.230 (Q4DSU6), Tc00.1047053510301.80 (Q4D0P4) (an Esmeraldo-like catalytic NatA complex subunit ARD1/TcNaa10 and a non-Esmeraldo-like auxilliary NatA complex subunit Nat1/TcNaa15) [Ochaya 2019]

Protein in Mus musculus C57: Naa10 (Q9QY36) [Xu 2016]

References:
[Gautschi 2003] Gautschi, M.; Just, S.; Mun, A.; Ross, S.; Rücknagel, P.; Dubaquie, Y.; Ehrenhofer-Murray, A.; Rospert, S. The yeast Nalpha-acetyltransferase NatA is quantitatively anchored to the ribosome and interacts with nascent polypeptides (2003), Mol. Cell. Biol., 23, 7403-7414.
[Han 2006] Han, S.H.; Ha, J.Y.; Kim, K.H.; Oh, S.J.; Kim, D.J.; Kang, J.Y.; Yoon, H.J.; Kim, S.H.; Seo, J.H.; Kim, K.W.; Suh, S.W. Expression, crystallization and preliminary X-ray crystallographic analyses of two N-terminal acetyltransferase-related proteins from Thermoplasma acidophilum (2006), Acta Crystallogr. Sect. F, 62, 1127-1130.
[Ingram 2000] Ingram, A.K.; Cross, G.A.; Horn, D. Genetic manipulation indicates that ARD1 is an essential Nalpha-acetyltransferase in Trypanosoma brucei (2000), Mol. Biochem. Parasitol., 111, 309-317.
[Hou 2019] Hou, M.; Zhuang, J.; Fan, S.; Wang, H.; Guo, C.; Yao, H.; Lin, D.; Liao, X. Biophysical and functional characterizations of recombinant RimI acetyltransferase from Mycobacterium tuberculosis (2019), Acta Biochim. Biophys. Sin. (Shanghai), 51, 960-968 .
[Lee 2018] Lee, M.N.; Kweon, H.Y.; Oh, G.T. N-alpha-acetyltransferase 10 (NAA10) in development the role of NAA10 (2018), Exp. Mol. Med., 50, 1-11 .
[Ochaya 2019] Ochaya, S.; Franzen, O.; Buhwa, D.A.; Foyn, H.; Butler, C.E.; Stove, S.I.; Tyler, K.M.; Arnesen, T.; Matovu, E.; Aslund, L.; Andersson, B. Characterization of evolutionarily conserved Trypanosoma cruzi NatC and NatA-N-terminal acetyltransferase complexes (2019), J. Parasitol. Res., 2019, 6594212 .
[Pathak 2016] Pathak, D.; Bhat, A.; Sapehia, V.; Rai, J.; Rao, A. Biochemical evidence for relaxed substrate specificity of Nalpha-acetyltransferase (Rv3420c/rimI) of Mycobacterium tuberculosis (2016), Sci. Rep., 6, 28892 .
[Xu 2016] Xu, H.; Han, Y.; Liu, B.; Li, R. Unc-5 homolog B (UNC5B) is one of the key downstream targets of N-alpha-acetyltransferase 10 (Naa10) (2016), Sci. Rep., 6, 38508 .
[Lyon 2019] Lyon, G. From molecular understanding to organismal biology of N-terminal acetyltransferases (2019), Structure, 27, 1053-1055 .